CDP-D-fructose (cpd34073) in ModelSEED biochemistry

formula C15H23N3O16P2, charge -2, mass 563.305; SMILES Nc1ccn([C@@H]2O[C@H](COP(=O)([O-])OP(=O)([O-])OC[C@H]3O[C@](O)(CO)[C@@H](O)[C@@H]3O)[C@@H](O)[C@H]2O)c(=O)n1; InChIKey NYIULHRSJADUMD-HWEKWTFHSA-L

MetaCyc CPD-14786

Formed in:
- CTP + H+ + beta-D-Fructose 6-phosphate <=> PPi + CDP-D-fructose (rxn41981)
Consumed in:
- H+ + NADH-P-OR-NOP + CDP-D-fructose <=> NAD-P-OR-NOP + CDP-D-mannitol (rxn42610)